MNXR158181: reaction in the MetaNetX namespace

Reaction: 3-[(3aS,4S,7aS)-7a-Methyl-1-hydroxy-5-oxo-octahydro-1H-inden-4-yl]propanoic acid (MNXM1091989) + NAD(+) (MNXM8) = 3-[(3aS,4S,7aS)-7a-Methyl-1,5-dioxo-octahydro-1H-inden-4-yl]propanoic acid (MNXM1093174) + NADH (MNXM10)
Not balanced or not checked.
Compounds:
- 3-[(3aS,4S,7aS)-7a-Methyl-1-hydroxy-5-oxo-octahydro-1H-inden-4-yl]propanoic acid (MNXM1091989; biggM:5ohhip)
- NAD(+) (MNXM8; chebi:57540), C21H26N7O14P2, charge -1, SMILES NC(=O)C1=CC=C[N+]([C@@H]2O[C@H](COP(=O)([O-])OP(=O)([O-])OC[C@H]3O[C@@H](N4C=NC5=C4N=CN=C5N)[C@H](O)[C@@H]3O)[C@@H](O)[C@H]2O)=C1
- 3-[(3aS,4S,7aS)-7a-Methyl-1,5-dioxo-octahydro-1H-inden-4-yl]propanoic acid (MNXM1093174; biggM:hip)
- NADH (MNXM10; chebi:57945), C21H27N7O14P2, charge -2, SMILES NC(=O)C1=CN([C@@H]2O[C@H](COP(=O)([O-])OP(=O)([O-])OC[C@H]3O[C@@H](N4C=NC5=C4N=CN=C5N)[C@H](O)[C@@H]3O)[C@@H](O)[C@H]2O)C=CC1

The same reaction in each source database:
- BiGG HIPA: Nicotinamide adenine dinucleotide + 3-[(3aS,4S,7aS)-7a-Methyl-1-hydroxy-5-oxo-octahydro-1H-inden-4-yl]propanoic acid = H+ + Nicotinamide adenine dinucleotide - reduced + 3-[(3aS,4S,7aS)-7a-Methyl-1,5-dioxo-octahydro-1H-inden-4-yl]propanoic acid
